Pathway: malonyl-CoA biosynthesis
Organism: Bartonella bacilliformis (strain ATCC 35685 / KC583 / Herrer 020/F12,63)

Class: Lipid metabolism

Sub-pathway: malonyl-CoA from acetyl-CoA
Step 1 of 1: Acetyl-coenzyme A carboxylase carboxyl transferase subunit alpha, gene accA (BARBAKC583_0040), UniProt A1UQX6, EC 2.1.3.15
  N(6)-carboxybiotinyl-L-lysyl-[protein] + acetyl-CoA = N(6)-biotinyl-L-lysyl-[protein] + malonyl-CoA [RHEA:54728]
  Location: Cytoplasm
  Function: Component of the acetyl coenzyme A carboxylase (ACC) complex. First, biotin carboxylase catalyzes the carboxylation of biotin on its carrier protein (BCCP) and then the CO(2) group is transferred by the carboxyltransferase to acetyl-CoA to form malonyl-CoA.
  Evidence for the pathway: by sequence model
Step 1 of 1: Acetyl-coenzyme A carboxylase carboxyl transferase subunit beta, gene accD (BARBAKC583_1351), UniProt A1UUE5, EC 2.1.3.15
  N(6)-carboxybiotinyl-L-lysyl-[protein] + acetyl-CoA = N(6)-biotinyl-L-lysyl-[protein] + malonyl-CoA [RHEA:54728]
  Location: Cytoplasm
  Evidence for the pathway: by sequence model
